Organism: Homo sapiens

## Subunits
Short transient receptor potential channel 1 (TRPC1, UniProt P48995). Thought to form a receptor-activated non-selective calcium permeant cation channel. Probably is operated by a phosphatidylinositol second messenger system activated by receptor tyrosine kinases or G-protein coupled receptors. Seems to be also activated by intracellular calcium store depletion
Short transient receptor potential channel 3 (TRPC3, UniProt Q13507). Thought to form a receptor-activated non-selective calcium permeant cation channel. Probably is operated by a phosphatidylinositol second messenger system activated by receptor tyrosine kinases or G-protein coupled receptors. Activated by diacylglycerol (DAG) in a membrane-delimited fashion, independently of protein kinase C, and by inositol-1,4,5- triphosphate receptors (ITPR) with bound IP3. May also be activated by internal calcium store depletion
Short transient receptor potential channel 7 (TRPC7, UniProt Q9HCX4). Thought to form a receptor-activated non-selective calcium permeant cation channel. Probably is operated by a phosphatidylinositol second messenger system activated by receptor tyrosine kinases or G-protein coupled receptors. Activated by diacylglycerol (DAG). May also be activated by intracellular calcium store depletion

Enzyme or complex: TRPC1-TRPC3-TRPC7 complex